Reaction: N-(7-Mercaptoheptanoyl)threonine O3-phosphate + 2-(Methylthio)ethanesulfonate <-> Methane + Coenzyme M 7-mercaptoheptanoylthreonine-phosphate heterodisulfide (SABIO-RK)